Staphylococcus aureus N315 (BioModels MODEL2007150001): Glycerophospholipid metabolism
Organism: Staphylococcus aureus
20 reactions and 12 genes.
The model assigns no subsystems; reactions are grouped by the KEGG pathway of their KEGG reaction, so a group may be only a fragment of its pathway.

1. 2-Acyl-sn-glycero-3-phosphoethanolamine O-acyltransferase, EC 2.3.1.40
   Acyl-[acyl-carrier protein] + 2-Acyl-sn-glycero-3-phosphoethanolamine ⇌ Acyl-carrier protein + Phosphatidylethanolamine  (cytosol)

2. ATP:1,2-diacylglycerol 3-phosphotransferase, EC 2.7.1.107
   ATP + 1,2-Diacyl-sn-glycerol ⇌ ADP + Phosphatidate  (cytosol)
   Genes: SA1714

3. 1-acylglycerol-3-phosphate O-acyltransferase, EC 2.3.1.51
   Phosphatidate + CoA ⇌ 1-Acyl-sn-glycerol 3-phosphate + Acyl-CoA  (cytosol)
   Genes: SA1548

4. acyl-CoA:sn-glycerol-3-phosphate 1-O-acyltransferase, EC 2.3.1.15
   sn-Glycerol 3-phosphate + Acyl-CoA ⇌ 1-Acyl-sn-glycerol 3-phosphate + CoA  (cytosol)

5. Acyl-CoA:2-acyl-sn-glycerol-3-phosphate O-acyltransferase, EC 2.3.1.52
   Acyl-CoA + 2-Acyl-sn-glycerol 3-phosphate ⇌ CoA + Phosphatidate  (cytosol)

6. CTP:phosphatidate cytidyltransferase, EC 2.7.7.41
   CTP + Phosphatidate ⇌ Diphosphate + CDP-diacylglycerol  (cytosol)
   Genes: SA1104

7. CDPdiacylglycerol:sn-glycerol-3-phosphate 3-phosphatidyltransferase, EC 2.7.8.5
   CDP-diacylglycerol + sn-Glycerol 3-phosphate ⇌ CMP + Phosphatidylglycerophosphate  (cytosol)
   Genes: SA1126

8. Phosphatidylglycerophosphate phosphohydrolase, EC 3.1.3.27
   Phosphatidylglycerophosphate + H2O ⇌ Phosphatidylglycerol + Orthophosphate  (cytosol)

9. cardiolipin synthase, EC 2.7.8.-
   2 Phosphatidylglycerol ⇌ Cardiolipin + Glycerol  (cytosol)

10. 1-Acyl-sn-glycero-3-phosphocholine acylhydrolase, EC 3.1.1.5
   1-Acyl-sn-glycero-3-phosphocholine + H2O ⇌ sn-Glycero-3-phosphocholine + Fatty acid  (cytosol)

11. 2-Acyl-sn-glycero-3-phosphocholine acylhydrolase, EC 3.1.1.5
   2-Acyl-sn-glycero-3-phosphocholine + H2O ⇌ sn-Glycero-3-phosphocholine + Fatty acid  (cytosol)

12. 1-Acyl-sn-glycero-3-phosphoethanolamine aldehydohydrolase, EC 3.1.1.5
   1-Acyl-sn-glycero-3-phosphoethanolamine + H2O ⇌ Fatty acid + sn-Glycero-3-phosphoethanolamine  (cytosol)

13. L-2-Lysophosphatidylethanolamine aldehydohydrolase, EC 3.1.1.5
   2-Acyl-sn-glycero-3-phosphoethanolamine + H2O ⇌ Fatty acid + sn-Glycero-3-phosphoethanolamine  (cytosol)

14. sn-Glycero-3-phosphoethanolamine glycerophosphohydrolase, EC 3.1.4.2, 3.1.4.46
   sn-Glycero-3-phosphoethanolamine + H2O ⇌ Ethanolamine + sn-Glycerol 3-phosphate  (cytosol)
   Genes: SA0036 or SA0220 or SA0820 or SA0969 or SA1542

15. sn-Glycerol-3-phosphate:NAD+ 2-oxidoreductase, EC 1.1.1.8, 1.1.1.94
   sn-Glycerol 3-phosphate + NAD+ ⇌ Glycerone phosphate + NADH + H+  (cytosol)
   Genes: SA1306

16. sn-Glycerol-3-phosphate:NADP+ 2-oxidoreductase, EC 1.1.1.94
   sn-Glycerol 3-phosphate + NADP+ ⇌ Glycerone phosphate + NADPH + H+  (cytosol)
   Genes: SA1306

17. sn-Glycerol-3-phosphate:(acceptor) 2-oxidoreductase, EC 1.1.5.3
   sn-Glycerol 3-phosphate + FAD ⇌ Glycerone phosphate + FADH2  (cytosol)
   Genes: SA1142

18. CTP:sn-glycerol-3-phosphate cytidylyltransferase, EC 2.7.7.39
   CTP + sn-Glycerol 3-phosphate ⇌ Diphosphate + CDP-glycerol  (cytosol)
   Genes: SA0597

19. sn-Glycero-3-phosphocholine glycerophosphohydrolase, EC 3.1.4.2, 3.1.4.46
   sn-Glycero-3-phosphocholine + H2O ⇌ Choline + sn-Glycerol 3-phosphate  (cytosol)
   Genes: SA0036 or SA0220 or SA0820 or SA0969 or SA1542

20. ATP:choline phosphotransferase, EC 2.7.1.32
   ATP + Choline ⇌ ADP + Choline phosphate  (cytosol)